Organism: Metasequoia glyptostroboides (Dawn redwood) (Sequoia glyptostroboides)

Member: Light-independent protochlorophyllide reductase subunit B, gene chlB, UniProt P37849, EC 1.3.7.7
  chlorophyllide a + oxidized 2[4Fe-4S]-[ferredoxin] + 2 ADP + 2 phosphate = protochlorophyllide a + reduced 2[4Fe-4S]-[ferredoxin] + 2 ATP + 2 H2O [RHEA:28202]
  Cofactors: [4Fe-4S] cluster
  Location: Plastid, chloroplast
  Function: Component of the dark-operative protochlorophyllide reductase (DPOR) that uses Mg-ATP and reduced ferredoxin to reduce ring D of protochlorophyllide (Pchlide) to form chlorophyllide a (Chlide). This reaction is light-independent. The NB-protein (ChlN-ChlB) is the catalytic component of the complex (By similarity).

Pathway: chlorophyll biosynthesis (light-independent) (porphyrin-containing compound metabolism) in Metasequoia glyptostroboides (Dawn redwood) (Sequoia glyptostroboides).
